Reactions and enzymes of one metabolic pathway
1. Cyromazine + H2O <=> N-Cyclopropylammeline + Ammonia
   enzyme: no enzyme assigned;  (EC 3.5.4)
   note: N-cyclopropylmelamine deaminase; natural substrates
   ids: KEGG R06970; MetaCyc RXN-8018
2. N-Cyclopropylammeline + H2O <=> N-Cyclopropylammelide + Ammonia
   enzyme:  (EC 3.5.4); no enzyme assigned
   note: N-cyclopropylammeline deaminase; natural substrates
   ids: KEGG R06971; MetaCyc RXN-8019
3. N-cyclopropylammelide + H2O = cyanuric acid + cyclopropylamine
   enzyme: no enzyme assigned;  (EC 3.5.4); N-isopropylammelide isopropylaminohydrolase (EC 3.5.4.42)
   note: N-cyclopropylammelide alkylamino hydrolase; natural substrates
   ids: KEGG R06972; MetaCyc RXN-8020; BRENDA BS367873
Gene names in square brackets are Swiss-Prot proteins with that EC number.

Pathway: N-cyclopropylmelamine degradation (MetaCyc pathway; reactions matched in BKMS-react)